Organism: Homo sapiens

Receptors in cell-cell communication lists:
GABBR1 (Gamma-aminobutyric acid type B receptor subunit 1): listed by OmniPath ligrecextra; PMID 32871173, 30541966
GABBR2 (Gamma-aminobutyric acid type B receptor subunit 2): listed by OmniPath ligrecextra; PMID 32871173, 30541966
GABRA1+GABRB2: listed by OmniPath ligrecextra; PMID 23038269, 34417930
GABRA1+GABRB2+GABRD: listed by OmniPath ligrecextra; PMID 23038269, 34417930
GABRA1+GABRB2+GABRG2: listed by OmniPath ligrecextra; PMID 23038269, 34417930
GABRA1+GABRB3: listed by OmniPath ligrecextra; PMID 23038269, 34417930
GABRA1+GABRB3+GABRG2: listed by OmniPath ligrecextra; PMID 23038269, 34417930
GABRA2+GABRB3+GABRG2: listed by OmniPath ligrecextra; PMID 23038269, 34417930
GABRA3+GABRB3+GABRE: listed by OmniPath ligrecextra; PMID 23038269, 34417930
GABRA3+GABRB3+GABRG2: listed by OmniPath ligrecextra; PMID 23038269, 34417930
GABRA3+GABRB3+GABRQ: listed by OmniPath ligrecextra; PMID 23038269, 34417930
GABRA4+GABRB2+GABRD: listed by OmniPath ligrecextra; PMID 23038269, 34417930
GABRA4+GABRB3+GABRD: listed by OmniPath ligrecextra; PMID 23038269, 34417930
GABRA4+GABRB3+GABRG2: listed by OmniPath ligrecextra; PMID 23038269, 34417930
GABRA5+GABRB3+GABRG2: listed by OmniPath ligrecextra; PMID 23038269, 34417930
GABRA6+GABRB3+GABRD: listed by OmniPath ligrecextra; PMID 23038269, 34417930
GABRA6+GABRB3+GABRG2: listed by OmniPath ligrecextra; PMID 23038269, 34417930

Ligand: GAD2+SLC32A1